Canonical and DNA damage-induced NFKB signalling pathways
Targeting IKKβ in Cancer: Challenges and Opportunities for the Therapeutic Utilisation of IKKβ Inhibitors. Jack A. Prescott, et al. Cells. 2018 Sep;7(9):115. PMC6162708, F1

Overview of canonical and DNA damage-induced NF-κB signalling pathways. (A) Binding of IL-1/Toll-like receptor (TLR) ligands to the interleukin-1 receptor (IL-1R)/TLRs leads to the assembly of the so-called ‘Myddosome’, an oligomeric structure consisting of the adaptor protein MyD88, IL-1 Receptor (IL-1R)-Associated Kinase 4 (IRAK4), IRAK1 and IRAK2. IRAK4 activates IRAK1, allowing IRAK1 to autophosphorylate and subsequently phosphorylate the E3-ligase Pellino-1, which in turn causes K63-polyubiquitylation of IRAK1. This leads to the recruitment and activation of TRAF6, which along with the E2-conjugating complex Ubc13-Uev1a, generates K63-linked polyubiquitin chains that serve to recruit and activate the TAK1 complex or TAB1/2/3-TAK1. K63-linked chains also serve as a substrate for the LUBAC (linear ubiquitin assembly complex) complex, which conjugates M1-linked ubiquitin to these oligomers, to generate M1-K63-linked hybrid ubiquitin chains. The IKK complex is recruited to this complex through interaction of NEMO with M1-linked chains. The co-localisation of TAK1 and IKK to ubiquitin chains leads to activation of the IKK complex, which subsequently phosphorylates IκBα to activate the NF-κB pathway. (B) TNFα binding to the extracellular domain of the receptor leads to the recruitment of TRADD (Tumor necrosis factor receptor type 1-associated DEATH domain) to the cytoplasmic death domains of TNFR1. TRADD, in turn, recruits RIP kinase, and subsequently TRAF2 or TRAF5 adaptor proteins and cIAP1 or cIAP2 to assemble the TNFR1 complex I. cIAP1 and cIAP2 generate K63-linked polubiquitin chains on RIP1 and other components of the complex. This is necessary to recruit LUBAC, which stabilises complex I by catalysing the attachment of linear M1-linked polyubiquitin chains, typically to RIP1. K63-polyubiquitylated RIP1 also recruits the TAK1:TAB complex. LUBAC-mediated M1-linked linear polyubiquitylation of RIP1, meanwhile promotes the recruitment of NEMO, as part of the IKK complex. Membrane proximal recruitment of IKK kinases contributes to IKK activation through proximity to TAK1, which is thought to prime the activation of IKK via phosphorylation of S176/S177 of IKKα/IKKβ, and through oligomerisation of IKK complexes, which is thought to facilitate trans-autophosphorylation of the activation loop, leading to full activation. (C) Engagement of the TCR by a major histocompatibility complex (MHC)-antigen complex leads to recruitment of Src family kinases, including FYN and LCK, which phosphorylate the TCR to promote recruitment of the tyrosine kinase, ZAP-70. ZAP-70 phosphorylates the adapter proteins LAT and SLP-76, which along with VAV1 promote the recruitment and activation of PLCγ1. PLCγ1 generates the second messengers, inositol trisphosphate (IP3) and diacylglycerol (DAG), which, in turn, activate a specific PKC isoform, PKCθ. PKCθ-mediated phosphorylation of CARMA1 triggers a conformational change, enabling CARMA1 to bind to BCL10 and MALT1, to form the CBM complex. BCL10 and MALT1 become polyubiquitinated, possibly through TRAF6 activity, which promotes the recruitment of NEMO, as part of the IKK complex. (D) Antigen binding to BCRs leads to the recruitment and activation of SRC-family kinases, including BLK, LYN, FYN and SYK and adaptors, such as BLNK. This leads to activation of PLCγ2, which catalyses the generation of IP3 and DAG, which ultimately activate a specific PKC isoform, PKCβ. PKCβ phosphorylates CARMA1 to form the CBM complex and ultimately activate the IKK complex. (E) Genotoxic triggers the nuclear accumulation of ‘IKK-free’ NEMO. Within the nucleus NEMO forms a complex with PARP1, PIASy and ATM and undergoes a series of post-translational modification. PIASy promotes the sumoylation of NEMO, which promotes its nuclear localisation. ATM phosphorylates NEMO at Serine 85, which is necessary for the subsequent monoubiquitylation of NEMO. This is thought to trigger the nuclear export of the NEMO-ATM complex, which then, in an ill-defined mechanism, activates TAK1 and the IKK complex. Canonical and DNA damage-induced NF-κB signalling pathways converge at the activation of the IKK complex, which subsequently phosphorylates IκB proteins (at S32 and S36 IκBα). This promotes the recognition of the PEST motif degron within IκBα by β-TrCP, which is part of the E3 ubiquitin ligase SCFβ-TrCP (S phase kinase-associated protein 1 (SKP1)-cullin 1-F-box protein containing β-transducing repeat-containing protein), and its K48-linked ubiquitylation, which targets IκBα for proteasomal degradation. This enables NF-κB complexes (primarily p65-p50 and c-rel/p50 complexes in the case of canonical NF-κB pathways), to accumulate in the nucleus, where they regulate the expression of NF-κB-dependent genes.

Candidate Homo sapiens genes, from OCR of the figure and alias matching: BCR, BLNK, TRADD, ZAP70, BCL10, ATM, BTC, ATR, CD28, TRAF6
